Relations of Homo sapiens SPATA33 in Comparative Toxicogenomics Database, through Pathway Commons

SPATA33 is affected by N(alpha)-methyl-L-tryptophan [PMID 31054353]; benzo[a]pyrene [PMID 27901495]; bis(2-ethylhexyl) phthalate [PMID 31163220]; cadmium atom [PMID 35301059]; cisplatin [PMID 27392435]; methyl methanesulfonate [PMID 23649840]; quercetin [PMID 21632981]; sodium arsenite [PMID 29319823, 34032870]; sunitinib [PMID 31533062]; trichostatin A [PMID 28542535]; triclosan [PMID 30510588]; valproic acid [PMID 29154799].